L3MBTL1: innate immunity interactions
Curated in InnateDB. Organism: Homo sapiens.

CCNE1 interacts with L3MBTL1 (physical association; CCNE1 dna). chromatin immunoprecipitation assay, epithelial cell, cervical cancer cell line, PMID 20622854
CDC25A interacts with L3MBTL1 (physical association; CDC25A dna). chromatin immunoprecipitation assay, epithelial cell, cervical cancer cell line, PMID 20622854
E2F1 interacts with L3MBTL1 (physical association). chromatin immunoprecipitation assay, epithelial cell, cervical cancer cell line, PMID 20622854
EGR1 interacts with L3MBTL1 (physical association; L3MBTL1 dna). chromatin immunoprecipitation array, monocyte, peripheral blood, PMID 19374776
RBL1 interacts with L3MBTL1 (physical association). chromatin immunoprecipitation assay, epithelial cell, cervical cancer cell line, PMID 20622854